VEGFR structures and their specific ligands
Communication Of Cancer Cells And Lymphatic Vessels In Cancer: Focus On Bladder Cancer. Zhang-song Wu, et al. Onco Targets Ther. 2019;12:8161-8177. PMC6781639, F2

Schematic illustration of VEGFR structures and their specific ligands. VEGFRs are depicted as ligand-bound activated dimers. The VEGF-ligand family includes VEGFA, VEGFB, VEGFC, VEGFD, and the placenta growth factor (PlGF), which binds VEGFRs in a specific manner. VEGFB binds selectively to VEGFR-1. In contrast, VEGFA can activate VEGFR-2 and VEGFR-1, while VEGFC and VEGFD could anchor both VEGFR2 and VEGFR3 pathways. The VEGFRs co-receptors are indicated as NRP-1 and NRP-2 (neuropilin-1 and neuropilin-2, respectively) and HS (heparan sulfate; the main biological functions are listed below the respective receptors. In general, the VEGF-C/VEGF-D/VEGFR-3 pathway plays a fatal role in the lymphangiogenesis and lymphatic metastasis in bladder cancer, though VEGF-C/VEGF-D/VEGFR-2 pathway may participate to some extent.

Possible Homo sapiens genes, matched automatically to the figure's text: VEGFA, VEGFC, VEGFB, PIGF, NRP1, NRP2
